Pathway: lipoprotein biosynthesis (signal peptide cleavage)
Organism: Staphylococcus aureus (strain USA300 / TCH1516)

Class: Protein modification

Member: Lipoprotein signal peptidase, gene lspA (USA300HOU_1133), UniProt A8Z3N3, EC 3.4.23.36
  Release of signal peptides from bacterial membrane prolipoproteins. Hydrolyzes -Xaa-Yaa-Zaa-|-(S,diacylglyceryl)Cys-, in which Xaa is hydrophobic (preferably Leu), and Yaa (Ala or Ser) and Zaa (Gly or Ala) have small, neutral side chains.
  Location: Cell membrane; Multi-pass membrane protein
  Function: This protein specifically catalyzes the removal of signal peptides from prolipoproteins.
  Evidence for the pathway: by sequence model
